Glutathione metabolism in Yarrowia lipolytica CLIB122
Subsystem of OptFlux repository model iYali4, a genome-scale metabolic model of Yarrowia lipolytica CLIB122. It holds 9 reactions and 10 genes.

reaction | equation | compartment | EC | gene rule | PMID
457: g-glutamyltransferase | L-alanine_C3H7NO2 + glutathione_C10H17N3O6S → L-cysteinylglycine_C5H10N2O3S + L-gamma-glutamyl-L-alanine | cytoplasm | 2.3.2.2 | YALI0C11363g | -
R00494: glutathione gamma-glutamylaminopeptidase | H2O_H2O + glutathione_C10H17N3O6S ⇌ L-glutamate_C5H9NO4 + L-cysteinylglycine_C5H10N2O3S | cytoplasm | 3.4.19.13 | YALI0C11363g or YALI0C20669g | -
460: gamma-glutamylcysteine synthetase | L-glutamate_C5H9NO4 + ATP_C10H16N5O13P3 + L-cysteine_C3H7NO2S → H+_p+1 + phosphate_H3O4P + ADP_C10H15N5O10P2 + L-gamma-glutamyl-L-cysteine_C8H13N2O5S | cytoplasm | 6.3.2.2 | YALI0E30129g | -
481: glutathione oxidoreductase | H+_p+1 + NADPH_C21H30N7O17P3 + glutathione disulfide_C20H32N6O12S2 → NADP(+)_C21H28N7O17P3 + 2 glutathione_C10H17N3O6S | cytoplasm | 1.8.1.7 | (YALI0B13398g) or (YALI0C05467g and YALI0E18029g) | -
483: glutathione peridoxase | hydrogen peroxide_H2O2 + 2 glutathione_C10H17N3O6S ⇌ 2 H2O_H2O + glutathione disulfide_C20H32N6O12S2 | cytoplasm | 1.11.1.9 | YALI0C05467g or YALI0E02310g | -
R00251: 5-oxo-L-proline amidohydrolase (ATP-hydrolysing) | 2 H2O_H2O + ATP_C10H16N5O13P3 + 5-oxoproline → phosphate_H3O4P + L-glutamate_C5H9NO4 + ADP_C10H15N5O10P2 | cytoplasm | 3.5.2.9 | YALI0E02398g | -
485: glutathione synthetase | ATP_C10H16N5O13P3 + L-glycine_C2H5NO2 + L-gamma-glutamyl-L-cysteine_C8H13N2O5S → H+_p+1 + phosphate_H3O4P + ADP_C10H15N5O10P2 + glutathione_C10H17N3O6S | cytoplasm | 6.3.2.3 | YALI0C17831g | -
482: glutathione oxidoreductase | H+_p+1 + NADPH_C21H30N7O17P3 + glutathione disulfide_C20H32N6O12S2 → NADP(+)_C21H28N7O17P3 + 2 glutathione_C10H17N3O6S | mitochondrion | 1.8.1.7 | YALI0E18029g and YALI0F21219g | -
484: glutathione peroxidase, mitochondria | hydrogen peroxide_H2O2 + 2 glutathione_C10H17N3O6S ⇌ 2 H2O_H2O + glutathione disulfide_C20H32N6O12S2 | mitochondrion | 1.11.1.9 | YALI0F21219g | -

Genes: YALI0C11363g, YALI0E30129g, YALI0B13398g, YALI0C05467g, YALI0E18029g, YALI0F21219g, YALI0E02310g, YALI0C17831g, YALI0E02398g, YALI0C20669g